Regulon: SahR regulon
Species: Pseudomonas fluorescens Pf-5
Database: RegPrecise 3
Biological process: Methionine metabolism
Effector: S-adenosylhomocysteine
Regulator family: ArsR
Regulator locus tag: PFL_5787
Regulog: SahR - Pseudomonadaceae
Regulator type: Transcription factor
Regulation mode: repressor
Size: 2 genes in 1 operons
Method: comparative genomics reconstruction; positions are relative to the first gene's start codon

Regulated operons:
- sahR-metK. Site: ATATCAAAACTTTTTGATAT at -35 (score 7.2). Genes: sahR (PFL_5787): Transcriptional regulator of methionine metabolism, ArsR family; metK (PFL_5788): S-adenosylmethionine synthetase (EC 2.5.1.6).
